an N-(32-hydroxydotriacontenoyl)-sphing-4-enine + a (9Z,12Z)-octadecadienoyl-containing triacyl-sn-glycerol = an N-(32-(9Z,12Z-octadecadienoyloxy)-dotriacontenoyl)-sphing-4-enine + a diacylglycerol
Rhea reaction RHEA:65668

Left side:
- an N-(32-hydroxydotriacontenoyl)-sphing-4-enine [N-(ω-hydroxydotriacontenoyl)sphingosine]: CHEBI:157645; formula C50H97NO4, charge 0; SMILES CCCCCCCCCCCCC/C=C/[C@@H](O)[C@H](CO)NC(=O)[1*]CO
- a (9Z,12Z)-octadecadienoyl-containing triacyl-sn-glycerol [linoleoyl containing 1,2,3-triacyl-sn-glycerol]: CHEBI:144774; formula C23H36O6R2, charge 0; SMILES [1*]C(=O)OC[C@H](COC([3*])=O)OC([2*])=O
Right side:
- an N-(32-(9Z,12Z-octadecadienoyloxy)-dotriacontenoyl)-sphing-4-enine [N-(ω-linoleoyloxy-dotriacontenoyl)sphingosine]: CHEBI:157657; formula C68H127NO5, charge 0; SMILES CCCCC/C=C\C/C=C\CCCCCCCC(=O)OC[1*]C(=O)N[C@@H](CO)[C@H](O)/C=C/CCCCCCCCCCCC
- a diacylglycerol [diglyceride]: CHEBI:18035; formula C5H6O5R2, charge 0; SMILES *OCC(CO*)O*
Reaction SMILES (left to right): CCCCCCCCCCCCC/C=C/[C@@H](O)[C@H](CO)NC(=O)[1*]CO.[1*]C(=O)OC[C@]([H])(COC([3*])=O)OC([2*])=O>>CCCCC/C=C\C/C=C\CCCCCCCC(=O)OC[1*]C(=O)N[C@@H](CO)[C@H](O)/C=C/CCCCCCCCCCCC.*OCC(CO*)O*
Status: approved, chemically balanced.
Gene Ontology function: GO:0106341 omega-hydroxyceramide transacylase activity
Specific form of: an N-(omega-hydroxy-ultra-long chain fatty acyl)-sphing-4-enine + a (9Z,12Z)-octadecadienoyl-containing triacyl-sn-glycerol = an N-(omega-(9Z,12Z-octadecadienoyloxy)-ultra-long chain fatty acyl)-sphing-4-enine + a diacylglycerol (RHEA:65692)

Enzymes curated in Swiss-Prot (2 proteins, 2 organisms):
- Homo sapiens (Human): PNPLA1, Omega-hydroxyceramide transacylase (Q8N8W4; physiological direction left-to-right; by similarity)
- Mus musculus (Mouse): Pnpla1, Omega-hydroxyceramide transacylase (Q3V1D5; physiological direction left-to-right; curator inference; PMID:28248300)

Literature: PMID:28248300
